mycobacterial beta-ketoacyl-[acyl carrier protein] synthase III
EC 2.3.1.301
Class: Transferases > Acyltransferases > Transferring groups other than aminoacyl groups
Systematic name: dodecanoyl-CoA:malonyl-[acyl-carrier protein] C-acyltransferase
Also called: fabH (gene name) (ambiguous); mycobacterial 3-oxoacyl-[acyl carrier protein] synthase III

[Reaction]
dodecanoyl-CoA + a malonyl-[acyl-carrier protein] = a 3-oxotetradecanoyl-[acyl-carrier protein] + CoA + CO2

[Reactions in KEGG]
Long-chain acyl-CoA + Malonyl-[acyl-carrier protein] <=> Long-chain 3-oxoacyl-[acyl-carrier protein] + CoA + CO2 (R13257)
Lauroyl-CoA + Malonyl-[acyl-carrier protein] <=> 3-Oxotetradecanoyl-[acp] + CoA + CO2 (R12735)

[Substrates]
dodecanoyl-CoA; malonyl-[acyl-carrier protein]

[Products]
3-oxotetradecanoyl-[acyl-carrier protein]; CoA; CO2

[Pathways]
Mycolic acid biosynthesis (map00074)
Metabolic pathways (map01100)
Biosynthesis of secondary metabolites (map01110)

[Comment]
The enzyme, characterized from mycobacteria, provides a link between the type I and type II fatty acid synthase systems (FAS-I and FAS-II, respectively) found in these organisms. The enzyme acts on medium- and long-chain acyl-CoAs (C12-C16) produced by the FAS-I system, condensing them with malonyl-[acyl-carrier protein] (malonyl-AcpM) and forming starter molecules for the FAS-II system, which elongates them into meromycolic acids. The enzyme has no activity with short-chain acyl-CoAs (e.g. acetyl-CoA), which are used by EC 2.3.1.180, beta-ketoacyl-[acyl-carrier-protein] synthase III, or branched-chain acyl-CoAs, which are used by EC 2.3.1.300, branched-chain beta-ketoacyl-[acyl-carrier-protein] synthase.

[Orthologs]
mycobacterial beta-ketoacyl-[acyl-carrier protein] synthase III (mtfabH, K11608)

[History]
EC 2.3.1.301 created 2021

[References]
Scarsdale JN et al. Crystal structure of the Mycobacterium tuberculosis beta-ketoacyl-acyl carrier protein synthase III. J Biol Chem 276:20516-22 (2001) PMID:11278743
Musayev F et al. Crystal structure of a substrate complex of Mycobacterium tuberculosis beta-ketoacyl-acyl carrier protein synthase III (FabH) with lauroyl-coenzyme A. J Mol Biol 346:1313-21 (2005) PMID:15713483
Brown AK et al. Probing the mechanism of the Mycobacterium tuberculosis beta-ketoacyl-acyl carrier protein synthase III mtFabH: factors influencing catalysis and substrate specificity. J Biol Chem 280:32539-47 (2005) PMID:16040614
Sachdeva S et al. Separate entrance and exit portals for ligand traffic in Mycobacterium tuberculosis FabH. Chem Biol 15:402-12 (2008) PMID:18420147
